Iodine addition products of the ethylesters of the fatty acids obtained from poppyseed oil
KEGG drug D03604
Also called: Lipiodol ultra fluide (TN)

Efficacy:
  Diagnostic aid (contrast medium), Pharmaceutic aid (suspending)

Classification:
  Therapeutic category of drugs in Japan > 7  Agents not mainly for therapeutic purpose > 72  Intracorporeal diagnostic agents > 721  X-ray contrast media > 7211  Iodates
  Therapeutic category of drugs in Japan > 7  Agents not mainly for therapeutic purpose > 79  Other agents not mainly for therapeutic purpose > 799  Miscellaneous > 7990  Miscellaneous

Comment:
  Therapeutic category: 7211 7990
  Product: D03604<JP>

Cross-references:
  PubChem: 47205869
